calcium/calmodulin-dependent protein kinase II gamma subunit
Class: enzyme
Family: CAMK2 family
Genes: human CAMK2G; mouse Camk2g; rat Camk2g

Ligands:
Approved drug: bosutinib (inhibitor, inhibition; pIC50 6.7; human; PMID 19039322)